Organism: Listeria innocua serovar 6a (strain ATCC BAA-680 / CLIP 11262)

Sub-pathway: L-threonine from L-aspartate
Step 4 of 5: Homoserine kinase, gene thrB (lin2689), UniProt Q927U8, EC 2.7.1.39
  L-homoserine + ATP = O-phospho-L-homoserine + ADP + H(+) [RHEA:13985]
  Location: Cytoplasm
  Evidence for the pathway: by sequence model

Pathway: L-threonine biosynthesis (amino-acid biosynthesis) in Listeria innocua serovar 6a (strain ATCC BAA-680 / CLIP 11262).
